MNXR110017: 4-galactosyl-N-acetylglucosaminide 3-alpha-L-fucosyltransferase

Reaction: GDP + G00081 = GDP-L-fucose + VI2Fuc-nLc6
Not balanced or not checked.
EC numbers: 2.4.1.-; 2.4.1.152 (4-galactosyl-N-acetylglucosaminide 3-alpha-L-fucosyltransferase); 2.4.1.65 (3-galactosyl-N-acetylglucosaminide 4-alpha-L-fucosyltransferase)

The same reaction in each source database:
- KEGG R06076: GDP-L-fucose + VI2Fuc-nLc6 <=> GDP + G00081
